MNXR180859: triacylglycerol acylhydrolase (18:1(9Z)/18:1(9Z)/18:1(11Z))

Reaction: 1,2-Diacyl-sn-glycerol (1,2-di-(9Z)-octadecenoyl, 18:1(9Z)/18:1(9Z)) + octadecenoate = Triacylglycerol (18:1(9Z)/18:1(9Z)/18:1(11Z)) + H2O
Not balanced or not checked.

The same reaction in each source database:
- ModelSEED rxn35131 (triacylglycerol acylhydrolase (18:1(9Z)/18:1(9Z)/18:1(11Z)); R_TAGAH1819Z1819Z18111Z): H2O + Triacylglycerol (18:1(9Z)/18:1(9Z)/18:1(11Z)) = H+ + octadecenoate + 1,2-Diacyl-sn-glycerol (1,2-di-(9Z)-octadecenoyl, 18:1(9Z)/18:1(9Z))
